adenosine-3',5'-cyclic phosphorothioate
Cavia porcellus, Comparative Toxicogenomics Database, MeSH C016957

Effects on cell and tissue processes:
- adenosine-3',5'-cyclic phosphorothioate inhibits the reaction [A 68930 inhibits the reaction [Acetylcholine results in increased smooth muscle contraction]], in Trachea (PMID 24004608)
